Umps: innate immunity interactions
Curated in InnateDB. Organism: Mus musculus.

- Eed physically associates with Umps (physical association). coimmunoprecipitation, stem cell, embryo, PMID 24457600